Organism: Exiguobacterium sp. (strain ATCC BAA-1283 / AT1b)

Sub-pathway: malonyl-CoA from acetyl-CoA
Step 1 of 1: Acetyl-coenzyme A carboxylase carboxyl transferase subunit beta, gene accD (EAT1b_0672), UniProt C4L481, EC 2.1.3.15
  N(6)-carboxybiotinyl-L-lysyl-[protein] + acetyl-CoA = N(6)-biotinyl-L-lysyl-[protein] + malonyl-CoA [RHEA:54728]
  Cofactors: Zn(2+)
  Location: Cytoplasm
  Function: Component of the acetyl coenzyme A carboxylase (ACC) complex. Biotin carboxylase (BC) catalyzes the carboxylation of biotin on its carrier protein (BCCP) and then the CO(2) group is transferred by the transcarboxylase to acetyl-CoA to form malonyl-CoA.
  Evidence for the pathway: by sequence model

Pathway: malonyl-CoA biosynthesis (lipid metabolism) in Exiguobacterium sp. (strain ATCC BAA-1283 / AT1b).
